Pathway figure: GDF-15 regulates signaling pathways essential for cardioprotection
Paper: GDF-15 as a Target and Biomarker for Diabetes and Cardiovascular Diseases: A Translational Prospective. Ramu Adela, et al. J Diabetes Res. 2015;2015:490842. PMC4530250, Figure 2
Possible Homo sapiens genes, matched automatically to the figure's text: ALK, EGFR, SMAD6, SMAD7, CTNNB1, BAD

Caption: GDF-15 regulates signaling pathways essential for cardioprotection. GDF-15 shows cardioprotective effect through activation of ALK type 1 receptors (ALK 1–7) and phosphorylation of Smad2/3 and Smad1/5/8. After phosphorylation, Smad translocates to the nucleus in the form of heteromeric complex with Smad 4 and activates antihypertrophic pathway. GDF-15 also activates PI3 K/AKT/eNOS/NO pathway and shows cardioprotection. GDF-15 inhibits epidermal growth factor receptor (EGFR) transactivation and NF-κB/JNK/caspase-3 pathway to show its cardioprotective effect.
